4-vinyl-2,6-dimethoxyphenol
Homo sapiens, Comparative Toxicogenomics Database, MeSH C488411

4-vinyl-2,6-dimethoxyphenol results in increased expression of protein:
- BAX, CTSB, CYCS (PMID 30653946)

4-vinyl-2,6-dimethoxyphenol results in increased expression of protein modified form:
- CASP3, CASP9, PARP1 (PMID 30653946)

4-vinyl-2,6-dimethoxyphenol results in decreased phosphorylation of protein:
- MAPK1, MAPK3 (PMID 30653946)

4-vinyl-2,6-dimethoxyphenol results in increased phosphorylation of protein:
- MAPK8, MAPK9 (PMID 30653946)

4-vinyl-2,6-dimethoxyphenol results in decreased expression of protein:
- BCL2 (PMID 30653946)

Interactions in context:
- pyrazolanthrone inhibits the reaction [4-vinyl-2,6-dimethoxyphenol results in increased expression of BAX protein] (PMID 30653946)
- SB 203580 inhibits the reaction [4-vinyl-2,6-dimethoxyphenol results in increased expression of BAX protein] (PMID 30653946)
- U 0126 inhibits the reaction [4-vinyl-2,6-dimethoxyphenol results in increased expression of BAX protein] (PMID 30653946)
- pyrazolanthrone inhibits the reaction [4-vinyl-2,6-dimethoxyphenol results in decreased expression of BCL2 protein] (PMID 30653946)
- SB 203580 inhibits the reaction [4-vinyl-2,6-dimethoxyphenol results in decreased expression of BCL2 protein] (PMID 30653946)
- U 0126 inhibits the reaction [4-vinyl-2,6-dimethoxyphenol results in decreased expression of BCL2 protein] (PMID 30653946)
- pyrazolanthrone inhibits the reaction [4-vinyl-2,6-dimethoxyphenol results in increased expression of CYCS protein] (PMID 30653946)
- SB 203580 inhibits the reaction [4-vinyl-2,6-dimethoxyphenol results in increased expression of CYCS protein] (PMID 30653946)
- U 0126 inhibits the reaction [4-vinyl-2,6-dimethoxyphenol results in increased expression of CYCS protein] (PMID 30653946)
- SB 203580 inhibits the reaction [4-vinyl-2,6-dimethoxyphenol results in decreased phosphorylation of MAPK1 protein] (PMID 30653946)
- U 0126 inhibits the reaction [4-vinyl-2,6-dimethoxyphenol results in decreased phosphorylation of MAPK1 protein] (PMID 30653946)
- SB 203580 inhibits the reaction [4-vinyl-2,6-dimethoxyphenol results in decreased phosphorylation of MAPK3 protein] (PMID 30653946)
- U 0126 inhibits the reaction [4-vinyl-2,6-dimethoxyphenol results in decreased phosphorylation of MAPK3 protein] (PMID 30653946)
- SB 203580 inhibits the reaction [4-vinyl-2,6-dimethoxyphenol results in increased phosphorylation of MAPK8 protein] (PMID 30653946)
- SB 203580 inhibits the reaction [4-vinyl-2,6-dimethoxyphenol results in increased phosphorylation of MAPK9 protein] (PMID 30653946)

Effects on cell and tissue processes:
- 4-vinyl-2,6-dimethoxyphenol results in increased apoptotic chromosome condensation, in HeLa Cells (PMID 30653946)
- 4-vinyl-2,6-dimethoxyphenol results in increased glutathione metabolic process, in HeLa Cells (PMID 30653946)
- 4-vinyl-2,6-dimethoxyphenol results in increased glutathione metabolic process, in HeLa Cells, Heterografts (PMID 30653946)
- [4-vinyl-2,6-dimethoxyphenol results in increased glutathione metabolic process] which results in decreased abundance of Glutathione, in HeLa Cells (PMID 30653946)
- [4-vinyl-2,6-dimethoxyphenol results in increased glutathione metabolic process] which results in decreased abundance of Glutathione, in HeLa Cells, Heterografts (PMID 30653946)
- 4-vinyl-2,6-dimethoxyphenol results in increased lipid oxidation, in HeLa Cells (PMID 30653946)
- 4-vinyl-2,6-dimethoxyphenol results in increased lipid oxidation, in HeLa Cells, Heterografts (PMID 30653946)
- [4-vinyl-2,6-dimethoxyphenol results in increased lipid oxidation] which results in increased abundance of Malondialdehyde, in HeLa Cells (PMID 30653946)
- [4-vinyl-2,6-dimethoxyphenol results in increased lipid oxidation] which results in increased abundance of Malondialdehyde, in HeLa Cells, Heterografts (PMID 30653946)
- SB 203580 inhibits the reaction [4-vinyl-2,6-dimethoxyphenol results in increased lipid oxidation], in HeLa Cells (PMID 30653946)
- SB 203580 inhibits the reaction [[4-vinyl-2,6-dimethoxyphenol results in increased lipid oxidation] which results in increased abundance of Malondialdehyde], in HeLa Cells (PMID 30653946)
- U 0126 inhibits the reaction [4-vinyl-2,6-dimethoxyphenol results in increased lipid oxidation], in HeLa Cells (PMID 30653946)
- U 0126 inhibits the reaction [[4-vinyl-2,6-dimethoxyphenol results in increased lipid oxidation] which results in increased abundance of Malondialdehyde], in HeLa Cells (PMID 30653946)
- 4-vinyl-2,6-dimethoxyphenol results in increased negative regulation of cell population proliferation, in HeLa Cells (PMID 30653946)
- pyrazolanthrone inhibits the reaction [4-vinyl-2,6-dimethoxyphenol results in increased negative regulation of cell population proliferation], in HeLa Cells (PMID 30653946)
- SB 203580 inhibits the reaction [4-vinyl-2,6-dimethoxyphenol results in increased negative regulation of cell population proliferation], in HeLa Cells (PMID 30653946)
- U 0126 inhibits the reaction [4-vinyl-2,6-dimethoxyphenol results in increased negative regulation of cell population proliferation], in HeLa Cells (PMID 30653946)
- 4-vinyl-2,6-dimethoxyphenol results in increased nuclear fragmentation involved in apoptotic nuclear change, in HeLa Cells (PMID 30653946)
- 4-vinyl-2,6-dimethoxyphenol results in increased positive regulation of apoptotic process, in HeLa Cells, Heterografts (PMID 30653946)
- pyrazolanthrone inhibits the reaction [4-vinyl-2,6-dimethoxyphenol results in increased positive regulation of apoptotic process], in HeLa Cells (PMID 30653946)
- SB 203580 inhibits the reaction [4-vinyl-2,6-dimethoxyphenol results in increased positive regulation of apoptotic process], in HeLa Cells (PMID 30653946)
- 4-vinyl-2,6-dimethoxyphenol results in increased positive regulation of lysosomal membrane permeability, in HeLa Cells (PMID 30653946)
- 4-vinyl-2,6-dimethoxyphenol results in decreased positive regulation of mitochondrial membrane potential, in HeLa Cells (PMID 30653946)
- pyrazolanthrone inhibits the reaction [4-vinyl-2,6-dimethoxyphenol results in decreased positive regulation of mitochondrial membrane potential], in HeLa Cells (PMID 30653946)
- SB 203580 inhibits the reaction [4-vinyl-2,6-dimethoxyphenol results in decreased positive regulation of mitochondrial membrane potential], in HeLa Cells (PMID 30653946)
- U 0126 inhibits the reaction [4-vinyl-2,6-dimethoxyphenol results in decreased positive regulation of mitochondrial membrane potential], in HeLa Cells (PMID 30653946)
- 4-vinyl-2,6-dimethoxyphenol results in increased positive regulation of p38MAPK cascade, in HeLa Cells (PMID 30653946)
- 4-vinyl-2,6-dimethoxyphenol results in increased positive regulation of p38MAPK cascade, in HeLa Cells, Heterografts (PMID 30653946)
- SB 203580 inhibits the reaction [4-vinyl-2,6-dimethoxyphenol results in increased positive regulation of p38MAPK cascade], in HeLa Cells (PMID 30653946)
- U 0126 inhibits the reaction [4-vinyl-2,6-dimethoxyphenol results in increased positive regulation of p38MAPK cascade], in HeLa Cells (PMID 30653946)
- 4-vinyl-2,6-dimethoxyphenol results in increased positive regulation of reactive oxygen species biosynthetic process, in HeLa Cells (PMID 30653946)
- Acetylcysteine inhibits the reaction [4-vinyl-2,6-dimethoxyphenol results in increased positive regulation of reactive oxygen species biosynthetic process], in HeLa Cells (PMID 30653946)
- 4-vinyl-2,6-dimethoxyphenol results in increased positive regulation of release of cytochrome c from mitochondria, in HeLa Cells (PMID 30653946)
